Roles of N-acetyl-l-glutamate synthase (NAGS) and of its homologous enzyme N-acetyl-l-glutamate kinase (NAGK) in arginine biosynthesis
Functional Dissection of N-Acetylglutamate Synthase (ArgA) of Pseudomonas aeruginosa and Restoration of Its Ancestral N-Acetylglutamate Kinase Activity. Enea Sancho-Vaello, et al. J Bacteriol. 2012 Jun;194(11):2791-2801. PMC3370605, F1

Roles of N-acetyl-l-glutamate synthase (NAGS) and of its homologous enzyme N-acetyl-l-glutamate kinase (NAGK) in arginine biosynthesis. Two arrows in succession indicate the existence of two steps that are not detailed. Double and triple green arrows and green-encircled plus signs denote activation, whereas double red arrows and red-encircled minus signs denote inhibition. OTC, ornithine transcarbamylase. ARG1, arginase 1. (A) Schematic representation of the arginine biosynthetic pathway of P. aeruginosa and of many other bacteria and plants. The dotted arrows for the NAGS reaction indicate an anaplerotic role of NAGS in those organisms, like P. aeruginosa, in which the N-acetyl group is recycled by transacetylation from acetylornithine to glutamate (). However, some organisms, like E. coli, deacetylate acetylornithine hydrolytically, and in these cases, NAGS makes one NAG molecule per arginine molecule synthesized (). The structures of the NAGS from N. gonorrhoeae () (PDB accession number 2R8V) and of the NAGK from P. aeruginosa () (PDB accession number 2BUF) are shown next to the steps catalyzed by them to grossly illustrate their structural similarity. They are viewed along their 3-fold axes, with each dimer colored differently and with both subunits of each dimer in different hues. NAGK and the AAK domain of NAGS are shown in a cartoon representation. In NAGS, to avoid occluding the view of the AAK domains, the GNAT domains are shown in a surface semitransparent representation, and those in the background are fainter. (B) Arginine and urea biosynthesis in urea-making terrestrial animals such as humans. Animals do not make ornithine through N-acetylated intermediates, and they lack NAGK and other enzymes of the route except NAGS (). The large green triple arrow stresses the essentiality of the activation of carbamoyl phosphate synthetase (CPS I) by NAG.

Candidate Homo sapiens genes, from OCR of the figure and alias matching: NAGS, NAGK, OTC, ARG1
